Phospholipid metabolism in Gorilla gorilla gorilla (Western lowland gorilla)

Class: Phospholipid metabolism

Member: Tafazzin, gene TAFAZZIN, UniProt Q6IV83, EC 2.3.1.-
  a 1-acyl-sn-glycero-3-phosphate + a 1,2-diacyl-sn-glycero-3-phospho-(1'-sn-glycerol) <=> 1-acyl-sn-glycero-3-phospho-(1'-sn-glycerol) + a 1,2-diacyl-sn-glycero-3-phosphate [RHEA:67748]
  1-hexadecanoyl-2-(9Z,12Z-octadecadienoyl)-sn-glycero-3-phospho-(1'-sn-glycerol) + 1-(9Z-octadecenoyl)-sn-glycero-3-phosphate <=> 1-(9Z)-octadecenoyl-2-(9Z,12Z)-octadecadienoyl-sn-glycero-3-phosphate + 1-hexadecanoyl-sn-glycero-3-phospho-(1'-sn-glycerol) [RHEA:67752]
  1'-[1,2-diacyl-sn-glycero-3-phospho],3'-[1-acyl-sn-glycero-3-phospho]-glycerol + a 1,2-diacyl-sn-glycero-3-phosphocholine <=> a cardiolipin + a 1-acyl-sn-glycero-3-phosphocholine [RHEA:33731]
  1-hexadecanoyl-2-(9Z,12Z-octadecadienoyl)-sn-glycero-3-phosphocholine + 1-hexadecanoyl-sn-glycero-3-phosphocholine <=> 2-(9Z,12Z-octadecadienoyl)-sn-glycero-3-phosphocholine + 1,2-dihexadecanoyl-sn-glycero-3-phosphocholine [RHEA:68988]
  1,2-di-(9Z-octadecenoyl)-sn-glycero-3-phosphocholine + 1-hexadecanoyl-sn-glycero-3-phosphocholine <=> 1-hexadecanoyl-2-(9Z-octadecenoyl)-sn-glycero-3-phosphocholine + 1-(9Z-octadecenoyl)-sn-glycero-3-phosphocholine [RHEA:43816]
  Location: Mitochondrion outer membrane; Peripheral membrane protein; Intermembrane side. Mitochondrion inner membrane; Peripheral membrane protein; Intermembrane side
  Function: Acyltransferase required to remodel newly synthesized phospholipid cardiolipin (1',3'-bis-[1,2-diacyl-sn-glycero-3-phospho]-glycerol or CL), a key component of the mitochondrial inner membrane, with tissue specific acyl chains necessary for adequate mitochondrial function (By similarity). Its role in cellular physiology is to improve mitochondrial performance (By similarity). CL is critical for the coassembly of lipids and proteins in mitochondrial membranes, for instance, remodeling of the acyl groups of CL in the mitochondrial inner membrane affects the assembly and stability of respiratory chain complex IV and its supercomplex forms (By similarity). Catalyzes the transacylation between phospholipids and lysophospholipids, with the highest rate being between phosphatidylcholine (1,2-diacyl-sn-glycero-3-phosphocholine or PC) and CL. Catalyzes both 1-acyl-sn-glycero-3-phosphocholine (lysophosphatidylcholine or LPC) reacylation and PC-CL transacylation, that means, it exchanges acyl groups between CL and PC by a combination of forward and reverse transacylations. Also catalyzes transacylations between other phospholipids such as phosphatidylethanolamine (1,2-diacyl-sn-glycero-3-phosphoethanolamine or PE) and CL, between PC and PE, and between PC and phosphatidate (1,2-diacyl-sn-glycero-3-phosphate or PA), although at lower rate. Not regiospecific, it transfers acyl groups into any of the sn-1 and sn-2 positions of the monolysocardiolipin (MLCL), which is an important prerequisite for uniformity and symmetry in CL acyl distribution. Cannot transacylate dilysocardiolipin (DLCL), thus, the role of MLCL is limited to that of an acyl acceptor. CoA-independent, it can reshuffle molecular species within a single phospholipid class. Redistributes fatty acids between MLCL, CL, and other lipids, which prolongs the half-life of CL. Its action is completely reversible, which allows for cyclic changes, such as fission and fusion or bending and flattening of the membrane. Hence, by contributing to the flexibility of the lipid composition, it plays an important role in the dynamics of mitochondria membranes. Essential for the final stage of spermatogenesis, spermatid individualization (By similarity). Required for the initiation of mitophagy (By similarity). Required to ensure progression of spermatocytes through meiosis (By similarity).
  Evidence for the pathway: by similarity
